Pathway: iron-sulfur cluster biosynthesis
Organism: Pseudomonas entomophila (strain DSM 28517 / CCUG 61470 / CECT 7985 / L48)

Class: Cofactor biosynthesis

Member: Cysteine desulfurase IscS, gene iscS (PSEEN1010), UniProt Q1IEJ2, EC 2.8.1.7
  (sulfur carrier)-H + L-cysteine = (sulfur carrier)-SH + L-alanine [RHEA:43892]
  Cofactors: pyridoxal 5'-phosphate
  Location: Cytoplasm
  Evidence for the pathway: by sequence model
